KDM6B
Organism: Homo sapiens
Identifier: O15054
Protein name: Lysine-specific demethylase 6B

Regulation collected from pathway and interaction resources:
- STAT3 (Signal transducer and activator of transcription 3) induces transcription of KDM6B [ExTRI, NTNU.Curated, Pavlidis2021, ReMap, DoRothEA confidence D; PMID 24097101, 28384648]
- EPAS1 (Endothelial PAS domain-containing protein 1) induces transcription of KDM6B [PAZAR, SIGNOR, DoRothEA confidence D; PMID 32938217]
- FOXP3 (Forkhead box protein P3) regulates transcription of KDM6B [HTRIdb; PMID 20554955]
- HIF1A (Hypoxia-inducible factor 1-alpha) induces transcription of KDM6B [SIGNOR; PMID 32938217]
- STAT1 (Signal transducer and activator of transcription 1-alpha/beta) induces transcription of KDM6B [ExTRI, NTNU.Curated, PAZAR, ReMap, DoRothEA confidence B; PMID 24097101]
- STAT6 (Signal transducer and activator of transcription 6) induces transcription of KDM6B [ExTRI, NTNU.Curated, SIGNOR; PMID 19567879]
- hsa-miR-941 targets the mRNA of KDM6B [miRTarBase; PMID 25049231, 27755585]
- hsa-miR-455-3p targets the mRNA of KDM6B [miRTarBase; PMID 33505218]
- hsa-miR-93 targets the mRNA of KDM6B [miRTarBase; PMID 38218880]

Intercellular roles and location: intracellular, receptor
SIGNOR pathways: Macrophage polarization